# NifA regulon

Organism: Rhizobium sp. NGR234
Source: RegPrecise 3
Regulator type: Transcription factor
Regulation mode: activator
Size: 28 genes in 10 operons
Method: comparative genomics reconstruction; positions are relative to the first gene's start codon

Regulated operons:
- ahpC1. Sites: TGTCGGAAGGACGACA at -273 (score 4.9); TGTCGGCTCTCTGACA at -245 (score 5.1). Genes: ahpC1 (NGR_a01200): Alkyl hydroperoxide reductase protein (EC 1.6.4.-).
- fixB-fixA-fixC-fixX-nifA. Site: TGTCATGAAGCCGACA at -162 (score 4.8). Genes: fixB (NGR_a01220): Electron transfer flavoprotein, beta subunit; fixA (NGR_a01230): Electron transfer flavoprotein, alpha subunit; fixC (NGR_a01240): Electron-transferring-flavoprotein dehydrogenase; fixX (NGR_a01250): Ferredoxin-like protein, FixX; nifA (NGR_a01260): Nitrogen fixation transcriptional regulator NifA, Fis family.
- iscN. Site: TGTCGTACAAACGACA at -114 (score 4.1). Genes: iscN (NGR_a01210): Fe-S cofactor nitrogenase synthesis protein IscN.
- cpxP-cpxR. Site: TGTCGCGTCCGCGACA at -183 (score 5.3). Genes: cpxP (NGR_a02700): Cytochrome P450 protein CpxP; cpxR (NGR_a02710): Putative cytochrome P450 hydroxylase.
- nifS-nifW. Site: TCGCGCGAGGGCGACA at -282 (score 3.8). Genes: nifS (NGR_a00930): Cysteine desulfurase (EC 2.8.1.7), NifS subfamily; nifW (NGR_a00940): Nitrogenase stabilizing/protective protein NifW.
- nifH-nifD-nifK. Site: TGTCGGCTCCGCGACA at -208 (score 5.3). Genes: nifH (NGR_a00890): Nitrogenase (molybdenum-iron) reductase and maturation protein NifH; nifD (NGR_a00880): Nitrogenase (molybdenum-iron) alpha chain (EC 1.18.6.1); nifK (NGR_a00870): Nitrogenase (molybdenum-iron) beta chain (EC 1.18.6.1).
- nifH-nifD-nifK-nifE-nifN-nifX-PF03270. Site: TGTCGGCTCCGCGACA at -211 (score 5.3). Genes: nifH (NGR_a01130): Nitrogenase (molybdenum-iron) reductase and maturation protein NifH; nifD (NGR_a01120): Nitrogenase (molybdenum-iron) alpha chain (EC 1.18.6.1); nifK (NGR_a01110): Nitrogenase (molybdenum-iron) beta chain (EC 1.18.6.1); nifE (NGR_a01100): Nitrogenase FeMo-cofactor scaffold and assembly protein NifE; nifN (NGR_a01090): Nitrogenase FeMo-cofactor scaffold and assembly protein NifN; nifX (NGR_a01080): Nitrogenase FeMo-cofactor carrier protein NifX; PF03270 (NGR_a01070): Conserved hypothetical protein, probably related to nitrogen fixation protein.
- nifQ. Sites: TGTCAGAGAGCCGACA at -228 (score 5.1); TGTCGTCCTTCCGACA at -200 (score 4.9). Genes: nifQ (NGR_a01190): Nitrogenase FeMo-cofactor synthesis molybdenum delivery protein NifQ.
- nifB-fdxN-nifZ-nifT. Site: TGTCGCGAATTCGACA at -144 (score 5.2). Genes: nifB (NGR_a01270): Nitrogenase FeMo-cofactor synthesis FeS core scaffold and assembly protein NifB; fdxN (NGR_a01280): 4Fe-4S ferredoxin, nitrogenase-associated; nifZ (NGR_a01290): Nitrogen fixation protein NifZ; nifT (NGR_a01300): Nitrogen fixation protein NifT.
- modB-modC. Site: CGTCGTGCATCCAACA at -55 (score 4). Genes: modB (NGR_c29850): Molybdate ABC transporter, permease protein; modC (NGR_c29860): Molybdate ABC transporter, ATP-binding protein.

Biological process: Nitrogen fixation
Regulator family: Fis
Regulator locus tag: NGR_a01260
Regulog: NifA - Rhizobiales
